Candidate Mus musculus genes, from OCR of the figure and alias matching: da, 106821731, sho, Och, sy, Tag

Caption: The citric acid cycle (TCA cycle or Krebs cycle) represented as the canonical version (panel A, wikipathways:WP78) [] and as part of processes involved in metabolic reprogramming in colon cancer (panel B, wikipathways:WP4290) []. In the canonical model, each enzymatic step in the cycle is represented in detail, whereas when the same process is represented in the context of colon cancer, specific steps in the cycle are summarized and abstracted at a higher level. Pathway nodes are depicted in green, metabolites in blue, and genes and proteins in black. TCA, tricarboxylic acid.
Paper: Ten simple rules for creating reusable pathway models for computational analysis and visualization. Kristina Hanspers, et al. PLoS Comput Biol. 2021 Aug;17(8):e1009226. PMC8375987, F1
Pathway figure: Level of detail/abstraction
